Caption: The cortico-striato-thalamo-cortical loops, including the direct and indirect pathways of the basal ganglia. The cells of the striatum are divided into two sub-classes based on differences in biochemistry and efferent projections. The “Go” cells project directly to the GPi/SNr, and their activity disinhibits the thalamus, thereby facilitating the execution of a cortical response. The “NoGo” cells are part of the indirect pathway to the GPi/SNr, and have an opposing effect, suppressing actions from getting executed. Dopamine from the SNc projects to the dorsal striatum, differentially modulating activity in the direct and indirect pathways by activating different receptors: The Go cells express the D1 receptor, and the NoGo cells express the D2 receptor. The orbitofrontal cortex is thought to maintain reinforcement-related information in working memory and provide top-down biasing on the more primitive BG system, in addition to direct influencing of response selection processes in premotor cortex. The OFC receives information about relative magnitude of reinforcement values from the ABL, which it can also maintain in working memory. Dopamine from the VTA projects to ventral striatum (not shown) and orbitofrontal cortex. GPi: internal segment of globus pallidus; GPe: external segment of globus pallidus; SNc: substantia nigra pars compacta; SNr: substantia nigra pars reticulata; VTA: ventral tegmental area; ABL: basolateral amygdala.
Paper: Selective reinforcement learning deficits in schizophrenia support predictions from computational models of striatal-cortical dysfunction. James A. Waltz, et al. Biol Psychiatry. 2007 Oct 1;62(7):756-764. PMC2083701, F2
Pathway figure: The cortico-striato-thalamo-cortical loops, including the direct and indirect pathways of the basal ganglia
